SMARCD3: pathway-derived functional interactions
Reactome functional interaction network. Organism: Homo sapiens.

SMARCD3 acts on [catalysis, same complex, shared input] TCF7L1, TCF7L2.
SMARCD3 acts on [catalysis] AXIN1, CCND1, EN1, EN2, H3-3A, H3C1, H3C15, H4C1, MMP7, MYC, MYCL, MYCN, PPARD, TBXT.
SMARCD3 acts on and is inhibited (-) by [activation, inhibition, shared input] HDAC3, NCOR1, NCOR2.
SMARCD3 acts on and is inhibited (-) by [activation, inhibition] AHRR, GPS2, MTF1, NR1D1, NR1H2, NR1H3, NR1H4, RXRB.
SMARCD3 is acted on by [activation] STK11.
SMARCD3 is functionally linked, without direction, to [same complex, same reaction, shared input] CREBBP, EP300.
SMARCD3 is functionally linked, without direction, to [same complex, shared input] ACTB, ACTL6A, ACTL6B, ARID2, BCL7A, BCL7B, BCL7C, BCL9, BICRA, BICRAL, BRD7, BRD9, C19ORF84, CHD3, CHD4, CTNNB1, DNMT3A, DNMT3L, DPF1, DPF3, HDAC1, HDAC2, LEF1, MBD3, MITF, MTA1, MTA2, MTA3, PBRM1, PHF10, PIWIL4, PPARA, PYGO1, PYGO2, RBBP4, RBBP7, SMAD1, SMAD4, SMARCA2, SMARCA4, SMARCB1, SMARCC1, SMARCC2, SMARCE1, SPOCD1, SS18, SS18L1.
SMARCD3 is functionally linked, without direction, to [same complex] ARID1A, ARID1B, BCL11A, BCL11B, DPF2.
SMARCD3 is functionally linked, without direction, to [same reaction] AHR, BMAL1, CCNC, CDK19, CDK8, CLOCK, ESRRA, FAM120B, HELZ2, IRF4, MED1, MED10, MED11, MED12, MED13, MED13L, MED14, MED15, MED16, MED17, MED18, MED19, MED20, MED21, MED22, MED23, MED24, MED25, MED26, MED27, MED28, MED29, MED30, MED31, MED4, MED6, MED7, MED8, MED9, NCOA3, NFYA, NFYB, NFYC, NPAS2, NRF1, PPARG, PPARGC1A, PPARGC1B, RORA, SP1, SREBF1, SREBF2, THRAP3, USF1.
SMARCD3 is functionally linked, without direction, to [shared input] FABP1, SIN3A, SIN3B.
SMARCD3 is inhibited by (-) [inhibition, same complex, same reaction, shared input] RXRA.
SMARCD3 is inhibited by (-) [inhibition, same complex, shared input] TBL1X, TBL1XR1.
SMARCD3 is inhibited by (-) [inhibition, same reaction] NCOA1, NCOA2.
SMARCD3 is inhibited by (-) [inhibition] ARNT, ARNT2.